A compound

Properties:
- Formula: C12H8O4
- Exact mass: 216.0423
- Mol weight: 216.19

Reactions:
- S-Adenosyl-L-methionine + Xanthotoxol <=> S-Adenosyl-L-homocysteine + this compound (R02982, EC 2.1.1.70)
- this compound + [Reduced NADPH---hemoprotein reductase] + Oxygen <=> 5-Hydroxyxanthotoxin + [Oxidized NADPH---hemoprotein reductase] + H2O (R12858, EC 1.14.14.165)
- this compound + NADPH + Oxygen + H+ <=> 5-Hydroxyxanthotoxin + NADP+ + H2O (R12877, EC 1.14.14.-)

Pathways:
- Biosynthesis of various plant secondary metabolites (map00999)
- Biosynthesis of secondary metabolites (map01110)

Classification:
- Phytochemical compounds > Phenylpropanoids > Coumarins > Furanocoumarins

The compound described above: Xanthotoxin
KEGG compound C01864
Also called: Methoxsalen; O-Methylxanthotoxol; 8-Methoxypsoralen; 8-Methoxyfuranocoumarin

Comment:
- Same as: D00139

Cross-references:
- CAS: 298-81-7
- PubChem: 4978
- ChEBI: 18358
- KNApSAcK: C00000576
- PDB-CCD: 8MO[PDBj]
- J-GLOBAL: J2.983A
